Pathway: coenzyme A biosynthesis
Organism: Dechloromonas aromatica (strain RCB)

Class: Cofactor biosynthesis

Sub-pathway: CoA from (R)-pantothenate
Step 1 of 5: Type III pantothenate kinase, gene coaX (Daro_3756), UniProt Q479J6, EC 2.7.1.33
  (R)-pantothenate + ATP = (R)-4'-phosphopantothenate + ADP + H(+) [RHEA:16373]
  Cofactors: NH4(+), K(+)
  Location: Cytoplasm
  Evidence for the pathway: by sequence model
Step 5 of 5: Dephospho-CoA kinase, gene coaE (Daro_3709), UniProt Q479P3, EC 2.7.1.24
  3'-dephospho-CoA + ATP = ADP + CoA + H(+) [RHEA:18245]
  Location: Cytoplasm
  Evidence for the pathway: by sequence model
